MNXR96182: UDP-GlcNAc:betaGal beta-1,3-N-acetylglucosaminyltransferase 3, Golgi apparatus

Reaction: UDP (MNXM1102128) + I-antigen (MNXM164839) = UDP-alpha-D-galactose (MNXM1104754) + (Gal)3 (Glc)1 (GlcNAc)3 (Cer)1 (MNXM163980)
Not balanced or not checked.
Compounds:
- UDP (MNXM1102128; chebi:58223), C9H11N2O12P2, charge -3, SMILES O=C1C=CN([C@@H]2O[C@H](COP(=O)([O-])OP(=O)([O-])[O-])[C@@H](O)[C@H]2O)C(=O)N1
- I-antigen (MNXM164839; biggM:galacglcgalacglcgal14acglcgalgluside_cho)
- UDP-alpha-D-galactose (MNXM1104754; chebi:66914), C15H22N2O17P2, charge -2, SMILES O=C1C=CN([C@@H]2O[C@H](COP(=O)([O-])OP(=O)([O-])O[C@H]3O[C@H](CO)[C@H](O)[C@H](O)[C@H]3O)[C@@H](O)[C@H]2O)C(=O)N1
- (Gal)3 (Glc)1 (GlcNAc)3 (Cer)1 (MNXM163980; biggM:acglcgalacglcgal14acglcgalgluside_cho)

The same reaction in each source database:
- BiGG B3GNT314g_cho (UDP-GlcNAc:betaGal beta-1,3-N-acetylglucosaminyltransferase 3, Golgi apparatus): H+ + UDP C9H11N2O12P2 + I-antigen = UDPgalactose + (Gal)3 (Glc)1 (GlcNAc)3 (Cer)1
